SLAMF7: innate immunity interactions
Curated in InnateDB. Organism: Homo sapiens.

EGR1 interacts with SLAMF7 (physical association; SLAMF7 dna). chromatin immunoprecipitation assay, prostate cancer cell line, PMID 19032775
SH2D1A interacts with SLAMF7 (physical association). peptide array, PMID 19150402